A drug

[Properties]
- Formula: C11H10N2OS
- Exact mass: 218.0514
- Mol weight: 218.28

[Efficacy]
- Antithyroid, Thyroid hormone synthesis inhibitor

[Targets]
- TPO

[Pathways of the targets]
- Thyroid hormone synthesis (hsa04918)

[Interactions]
- Drug interaction

[Class]
- Hormonal agent
- DG01934  Antithyroid agent

This drug is Benzylthiouracil.
KEGG drug D07519
Also called: Basdene (TN)

[Classification]
- Anatomical Therapeutic Chemical (ATC) classification > H SYSTEMIC HORMONAL PREPARATIONS, EXCL. SEX HORMONES AND INSULINS > H03 THYROID THERAPY > H03B ANTITHYROID PREPARATIONS > H03BA Thiouracils > H03BA03 Benzylthiouracil
- Drug groups > Hormonal agent > DG01934  Antithyroid agent
- Target-based classification of drugs > Enzymes > Oxidoreductases (EC1) > Peroxidase > TPO

[Comment]
- ATC code: H03BA03

[Cross-references]
- CAS: 33086-27-0
- PubChem: 51091842
- LigandBox: D07519
- NIKKAJI: J322.115F
